mir29a-2 (ZFIN:ZDB-MIRNAG-081210-12)
Organism: Danio rerio
Type: Gene Ontology causal activity model

Annotated activities:
- ZDB-MIRNAG-081210-12 acts causally upstream of or within response to vitamin D [direct assay: PMID 24650217]